2-C-methyl-D-erythritol 4-phosphate cytidylyltransferase (gene ISPD, UniProt Q2GEM3, HMDBP12199); also called 4-diphosphocytidyl-2C-methyl-D-erythritol synthase, MEP cytidylyltransferase, MCT

Organism: Ehrlichia sennetsu str. Miyayama
EC: 2.7.7.60
Specific function: Catalyzes the formation of 4-diphosphocytidyl-2-C-methyl-D-erythritol from CTP and 2-C-methyl-D-erythritol 4-phosphate (MEP).
Domains: IspD (PF01128)

Associated metabolites:
2-C-Methyl-D-erythritol

Pathways:
Biosynthesis of secondary metabolites (map01110); isopentenyl diphosphate biosynthesis via DXP pathway; Terpenoid backbone biosynthesis (map00900)

Gene Ontology:
Biological process: terpenoid biosynthetic process; isopentenyl diphosphate biosynthetic process, methylerythritol 4-phosphate pathway
Molecular function: 2-C-methyl-D-erythritol 4-phosphate cytidylyltransferase activity

References:
PMID 16482227